HcpR - Desulfovibrionales
Desulfovibrionales, RegPrecise 3

Biological process: Nitrosative stress response
Effector: Nitric oxide
Regulator family: CRP
Regulator type: Transcription factor
Genomes: Desulfovibrio desulfuricans G20 (6 genes); Desulfovibrio vulgaris Hildenborough (5 genes); Desulfovibrio vulgaris str. Miyazaki F (3 genes); Desulfohalobium retbaense DSM 5692 (3 genes); Desulfomicrobium baculatum DSM 4028 (5 genes); Desulfovibrio salexigens DSM 2638 (6 genes); Desulfovibrio magneticus RS-1 (8 genes)
Most common sites: TTTTGACGTGGGTCACGC, ATGTGACCTGCATCACAG, ATGTGACGCAGGTCACAG, TTGTGACTCCGGTCACAT, ATTTGACGCACGTCACAA, GTGTGACCCGCGTCACAG

Regulated gene orthologs, most conserved first:
- hcp (Hydroxylamine reductase (EC 1.7.-.-)): 7 of 7 genomes (Dde_2641, DVU2543, DvMF_0988, Dret_2386, Dbac_0596, Desal_2849, DMR_35370)
- frdX (4Fe-4S ferredoxin iron-sulfur binding domain protein): 6 of 7 genomes (Dde_2642, DVU2544, DvMF_0989, Dret_1280, Dbac_1823, DMR_35380)
- hcpR (Nitric oxide-resposive transcriptional regulator HcpR, Crp family): 2 of 7 genomes (Desal_2853, DMR_35320)
- nrfH (Cytochrome c nitrite reductase, small subunit NrfH): 1 of 7 genomes (Desal_0751)
- nrfA (Nitrite reductase (cytochrome; ammonia-forming)): 1 of 7 genomes (Desal_0750)
